Category: All regions of the brain
Organism: Homo sapiens
Source: UniProt tissue, tissue

Members (3):
1. ALDH9A1, FNBP1, SLC24A4